# vacuole membrane protein 1
KEGG ortholog K21248
Symbol: VMP1

## Pathways
  Autophagy - animal (map04140)

## Genes in model organisms
  Homo sapiens (human): VMP1
  Mus musculus (house mouse): Vmp1
  Drosophila melanogaster (fruit fly): Tango5
  Caenorhabditis elegans (nematode): epg-3
  Arabidopsis thaliana (thale cress): KMS2, KMS1
  Rattus norvegicus (rat): Vmp1
  Danio rerio (zebrafish): vmp1

## References
  Ropolo A et al. The pancreatitis-induced vacuole membrane protein 1 triggers autophagy in mammalian cells. J Biol Chem 282:37124-33 (2007) PMID:17940279
